Adenosylcobalamin biosynthesis in Carboxydothermus hydrogenoformans (strain ATCC BAA-161 / DSM 6008 / Z-2901)

Class: Cofactor biosynthesis

Member: Cobalt transport protein CbiM, gene cbiM (CHY_0755), UniProt Q3AE25
  Location: Cell membrane; Multi-pass membrane protein
  Function: Part of the energy-coupling factor (ECF) transporter complex CbiMNOQ involved in cobalt import.
  Evidence for the pathway: by sequence model
Member: Cobyric acid synthase, gene cobQ (CHY_0769), UniProt Q3AE11
  Function: Catalyzes amidations at positions B, D, E, and G on adenosylcobyrinic A,C-diamide. NH(2) groups are provided by glutamine, and one molecule of ATP is hydrogenolyzed for each amidation.
  Evidence for the pathway: by sequence model

Sub-pathway: adenosylcobalamin from cob(II)yrinate a,c-diamide
Step 7 of 7: Adenosylcobinamide-GDP ribazoletransferase, gene cobS (CHY_0779), UniProt Q3AE01, EC 2.7.8.26
  alpha-ribazole + adenosylcob(III)inamide-GDP = adenosylcob(III)alamin + GMP + H(+) [RHEA:16049]
  alpha-ribazole 5'-phosphate + adenosylcob(III)inamide-GDP = adenosylcob(III)alamin 5'-phosphate + GMP + H(+) [RHEA:23560]
  Cofactors: Mg(2+)
  Location: Cell membrane; Multi-pass membrane protein
  Function: Joins adenosylcobinamide-GDP and alpha-ribazole to generate adenosylcobalamin (Ado-cobalamin). Also synthesizes adenosylcobalamin 5'-phosphate from adenosylcobinamide-GDP and alpha-ribazole 5'-phosphate.
  Evidence for the pathway: by sequence model
